Predicted human protein complexes, hu.MAP 2.0, confidence level 1 of 5 (1 is the highest)

Complex 01405: POLR2A, POLR2G, POLR2C, POLR2D
Complex 01425: ZCCHC8, RBM7
Complex 01506: PAK4, PAK6, PAK5
Complex 01510: MOB1A, MOB1B
Complex 01532: SPECIALin_UniProt_but_no_gene, PRAMEF5
Complex 01584: PCDHGB2, PCDHGB1
Complex 01619: CSNK1A1L, FAM170A
Complex 01722: PPP1R10, TOX4
Complex 01771: RBBP7, RBBP4, MTA1
Complex 01781: CEP290, IQCB1
Complex 01822: MAPKAPK3, MAPK14
Complex 01824: PEG10, RTL8A
Complex 01840: PSMG1, PSMG2
Complex 01888: MAGEA10, NCOA2, FOXJ2
Complex 01925: SRRM2, RNPS1
Complex 02000: KCNC4, KCNC3
Complex 02030: ATP5F1A, ATP5F1B
Complex 02065: BCLAF1, THRAP3
Complex 02069: WDR77, PRMT5
Complex 02081: PPP4R3A, PPP4R2, PPP4C
Complex 02124: SF3B3, SF3B2, SF3B1, SF3B5
Complex 02159: PPIAL4C, PPIAL4G
Complex 02308: PCCA, PCCB
Complex 02311: RANGAP1, RANBP2
Complex 02326: MPHOSPH6, EXOSC10, EXOSC1
Complex 02355: PHB2, PHB1
Complex 02411: RANBP9, GID8
Complex 02433: USP18, USP41
Complex 02439: POLR1B, POLR1C, POLR1A
Complex 02445: CYP2C19, CYP2C9
Complex 02478: SEC23A, SEC24C
Complex 02505: PARVA, ILK
Complex 02521: ATP5PD, ATP5PO, ATP5PB
Complex 02547: PPP1R8, PPP1CA, PPP1CC, PPP1R2, PPP1CB
Complex 02570: EIF3CL, EIF3G, EIF3B, EIF3M, EIF3F, EIF3H, EIF3I, EIF3E, EIF3D, EIF3C, EIF3K, EIF3A, EIF3L
Complex 02588: MED19, MED24
Complex 02610: AIMP1, DARS1, MARS1
Complex 02649: WASHC2C, WASHC3
Complex 02651: ATP6V0D1, ATP6V0A1
Complex 02664: LAGE3, OSGEP